Relations of Homo sapiens CIBAR2 in Comparative Toxicogenomics Database, through Pathway Commons

CIBAR2 is affected by Resveratrol [PMID 23557933]; benzo[a]pyrene [PMID 27901495]; ethylparaben [PMID 37690743]; propanal [PMID 26079696]; valproic acid [PMID 29154799].